# Centrosome
Organism: Homo sapiens
Source: HPA subcellular, additional location

Members (78):
- ACTR8, AK6, ANP32D, APEX1, APOBR, ARHGEF38, AVEN, BCAR3, BEAN1, BICC1, C16orf74, C9orf40, CAPN7, CCDC51, CCNF, CDK2, CHODL, CHST15, CUEDC1, DRD4, E2F1, ELP6, ENGASE, ERVV-1, ERVV-2, FAM117B, GAPDHS, GATD3, GINS4, GLT8D1, HAUS2, HEMK2, HIPK1, HNMT, HOXB4, ID2, IL1RN, JADE1, LEO1, LONRF1, MAGEB16, MFAP1, N4BP3, NIT2, NLRC5, NMRK1, NPTX2, PDCD6IP, PDCL2, PGBD4
- PIAS4, PIK3C2G, PLEKHG6, PPP4R3B, QRSL1, RAPGEF6, SIRPB1, SMIM18, SNAP29, SPIN4, SPPL2B, SRRM5, STEEP1, SYNJ1, TBC1D8, TBX15, TDRKH, TGIF2, TRAF5, UNC5CL, USF3, ZNF12, ZNF274, ZNF296, ZNF677, ZNF780A, ZNF780B, ZSCAN10